L-tryptophan---pyruvate aminotransferase
EC 2.6.1.99
Class: Transferases > Transferring nitrogenous groups > Transaminases
Systematic name: L-tryptophan:pyruvate aminotransferase
Also called: TAA1 (gene name); vt2 (gene name)

Reaction:
  L-tryptophan + pyruvate = indole-3-pyruvate + L-alanine

Reactions in KEGG:
  L-Tryptophan + Pyruvate <=> Indolepyruvate + L-Alanine (R10180)

Substrates:
  L-tryptophan; pyruvate

Products:
  indole-3-pyruvate; L-alanine

Pathways:
  Tryptophan metabolism (map00380)
  Metabolic pathways (map01100)

Comment:
  This plant enzyme, along with EC 1.14.13.168, indole-3-pyruvate monooxygenase, is responsible for the biosynthesis of the plant hormone indole-3-acetate from L-tryptophan.

Orthologs:
  L-tryptophan---pyruvate aminotransferase (TAA1, K16903): Arabidopsis TAR1, TAA1, TAR2

History:
  EC 2.6.1.99 created 2012

References:
  Tao Y et al. Rapid synthesis of auxin via a new tryptophan-dependent pathway is required for shade avoidance in plants. Cell 133:164-76 (2008) PMID:18394996
  Mashiguchi K et al. The main auxin biosynthesis pathway in Arabidopsis. Proc Natl Acad Sci U S A 108:18512-7 (2011) PMID:22025724
  Phillips KA et al. vanishing tassel2 encodes a grass-specific tryptophan aminotransferase required for vegetative and reproductive development in maize. Plant Cell 23:550-66 (2011) PMID:21335375
  Zhao Y. Auxin biosynthesis: a simple two-step pathway converts tryptophan to indole-3-acetic acid in plants. Mol Plant 5:334-8 (2012) PMID:22155950
